A human disease entry

Genes
* BCS1L (BCS1 ubiquinol-cytochrome c reductase complex chaperone)

This disease is GRACILE syndrome.
KEGG disease H02007
Also called: Fellman syndrome; Finnish lethal neonatal metabolic syndrome
Category: Inherited metabolic disorder, Mitochondrial disease

GRACILE (growth retardation, aminoaciduria, cholestasis, iron overload, lactacidosis, and early death) syndrome is a rare autosomal recessive disease characterized by fetal growth retardation, lactic acidosis, aminoaciduria, cholestasis, and abnormalities in iron metabolism. It has been described mostly in newborn infants with parents of Finnish origin. It is caused by mutations in BCS1L. The BCS1L gene encodes a chaperone responsible for assembly of mitochondrial respiratory chain complex III.

Parent group
* Mitochondrial disease

Classification
* Human diseases in ICD-11 classification > 05 Endocrine, nutritional or metabolic diseases > Metabolic disorders > Inborn errors of metabolism > 5C53  Inborn errors of energy metabolism

Cross-references
* ICD-11: 5C53.2Y
* MeSH: C537934
* OMIM: 603358

References
* Kasapkara CS et al. BCS1L gene mutation causing GRACILE syndrome: case report. Ren Fail 36:953-4 (2014) doi:10.3109/0886022X.2014.900422
* Fellman V et al. Iron-overload disease in infants involving fetal growth retardation, lactic acidosis, liver haemosiderosis, and aminoaciduria. Lancet 351:490-3 (1998) PMID:9482441
* Visapaa I et al. GRACILE syndrome, a lethal metabolic disorder with iron overload, is caused by a point mutation in BCS1L. Am J Hum Genet 71:863-76 (2002) doi:10.1086/342773
